A compound

Properties:
- Formula: C27H30O16
- Exact mass: 610.1534
- Mol weight: 610.52

Classification:
- Lipids > PK  Polyketides > PK12 Flavonoids > PK1211 Flavones and Flavonols
- Phytochemical compounds > Flavonoids > Flavonoids > Flavones
- Glycosides > C-glycosides
- Dietary phytochemicals [br08012.html] > Flavonoids

This compound is Lucenin-2.
KEGG compound C10102
Also called: Luteolin 6,8-di-C-glucoside

Cross-references:
- CAS: 29428-58-8
- PubChem: 12288
- ChEBI: 6553
- LIPIDMAPS: LMPK12110500
- KNApSAcK: C00006231
- NIKKAJI: J146.456F
